S-adenosylmethioninamine biosynthesis in Yersinia pseudotuberculosis serotype I (strain IP32953)

Class: Amine and polyamine biosynthesis

Sub-pathway: S-adenosylmethioninamine from S-adenosyl-L-methionine
Step 1 of 1: S-adenosylmethionine decarboxylase proenzyme, gene speD (YPTB0719), UniProt Q66EH4, EC 4.1.1.50
  S-adenosyl-L-methionine + H(+) = S-adenosyl 3-(methylsulfanyl)propylamine + CO2 [RHEA:15981]
  Cofactors: pyruvate
  Evidence for the pathway: by sequence model
